Ortholog: DIRAS family, GTP-binding Ras-like 1
KEGG ortholog K07840
Symbol: DIRAS1

Functional classification
  KEGG Orthology (KO) > Brite Hierarchies > Protein families: signaling and cellular processes > GTP-binding proteins
  GTP-binding proteins > Small (monomeric) G-proteins > Ras Family > Di-Ras [OT]

Genes in model organisms
  Homo sapiens (human): DIRAS1
  Mus musculus (house mouse): Diras1
  Rattus norvegicus (rat): Diras1
  Danio rerio (zebrafish): diras1a, diras1b

References
  Kontani K et al. Di-Ras, a distinct subgroup of ras family GTPases with unique biochemical properties. J Biol Chem 277:41070-8 (2002) PMID:12194967
